The Uncharacterized 12 TMS Transmembrane Protein (U12TP) Family (TC 9.B.425)
============================================================

Transporter Classification Database family. Class 9: Incompletely Characterized Transport Systems; subclass 9.B: Putative transport proteins.

The Uncharacterized 12 TMS Transmembrane Protein (U12TP) Family

The protein members of this family are derived from a diversity of bacteria. One of them (TC# 9.B.425.1.1) has about 900 aas and 11 or 12 TMSs in its N-terminal half with a large (~400 hydrophilic C-terminal domain. It may belong to the DUF998 domain-containing protein family. Another member of the family (TC# 9.B.425.1.2) has just the hydrophobic domain. Some bacteria have a ~300 aa residue protein that corresponds to the last 300 residues of 9.B.425.1.1 and may have one TMS.